A lipid-related gene of Macaca mulatta (LIPID MAPS Proteome Database).

Similarity: Belongs to the 3-beta-HSD family.
KEGG pathways: C19/C18-Steroid hormone biosynthesis, pregnenolone => androstenedione => estrone; Metabolic pathways; Ovarian steroidogenesis; Steroid hormone biosynthesis; Steroid hormone biosynthesis, cholesterol => prognenolone => progesterone
GO function: 3-beta-hydroxy-delta5-steroid dehydrogenase activity (IEA)
GO process: steroid biosynthetic process (IEA)
Domains: 3-beta hydroxysteroid dehydrogenase/isomerase; NAD(P)-binding domain

The entry described above is HSD3B1, hydroxy-delta-5-steroid dehydrogenase, 3 beta- and steroid delta-isomerase 1 (Macaca mulatta).